Regulated entity: PCYT1A
Type: protein
Organism: Homo sapiens
Identifier: P49585
Protein name: Choline-phosphate cytidylyltransferase A

Curated causal relations that act on it:
- SP1 (Transcription factor Sp1) increases the expression of PCYT1A by transcriptional regulation.
  Evidence (PMID 10744779; Drosophila melanogaster, SCHNEIDER-2 cell): Sp1 and Sp3 function as transcriptional activators of the Ctpct promoter
- SP3 (Transcription factor Sp3) increases the expression of PCYT1A by transcriptional regulation.
  Evidence (PMID 10744779; Drosophila melanogaster, SCHNEIDER-2 cell): Sp1 and Sp3 function as transcriptional activators of the Ctpct promoter
- ERK1/2 (protein family: MAPK3, MAPK1) down-regulates PCYT1A by phosphorylation.
  Evidence (PMID 15788406; Homo sapiens, lung; inferred from 70% family members): Oxysterols inhibit phosphatidylcholine synthesis via erk docking and phosphorylation of ctp:phosphocholine cytidylyltransferase. Mutagenesis of ser315 within cctalpha was both required and sufficient to confer significant resistance to 22-hc/9-cis-ra inhibition of ptdcho synthesis.
- Gbeta (protein family: GNB5, GNB3, GNB1, GNB2, GNB4) down-regulates PCYT1A by phosphorylation.
  Evidence (PMID 15788406; Homo sapiens, lung; inferred from 70% family members): Oxysterols inhibit phosphatidylcholine synthesis via erk docking and phosphorylation of ctp:phosphocholine cytidylyltransferase. Mutagenesis of ser315 within cctalpha was both required and sufficient to confer significant resistance to 22-hc/9-cis-ra inhibition of ptdcho synthesis.
- MAPK1 (Mitogen-activated protein kinase 1) down-regulates PCYT1A by phosphorylation at Ser315 (GRMLQAIsPKQSPSS).
  Evidence (PMID 15788406; Homo sapiens, lung): Oxysterols inhibit phosphatidylcholine synthesis via erk docking and phosphorylation of ctp:phosphocholine cytidylyltransferase. Mutagenesis of ser315 within cctalpha was both required and sufficient to confer significant resistance to 22-hc/9-cis-ra inhibition of ptdcho synthesis.
- MAPK3 (Mitogen-activated protein kinase 3) down-regulates PCYT1A by phosphorylation at Ser315 (GRMLQAIsPKQSPSS).
  Evidence (PMID 15788406; Homo sapiens, lung): Oxysterols inhibit phosphatidylcholine synthesis via erk docking and phosphorylation of ctp:phosphocholine cytidylyltransferase. Mutagenesis of ser315 within cctalpha was both required and sufficient to confer significant resistance to 22-hc/9-cis-ra inhibition of ptdcho synthesis.
- SP2 (Transcription factor Sp2) represses the expression of PCYT1A by transcriptional regulation.
  Evidence (PMID 10744779; Drosophila melanogaster, SCHNEIDER-2 cell): Sp3 is an activator, and Sp2 a repressor, of the Ctpct promoter in SL2 cells.